Relations of Homo sapiens C1orf198 in PhosphoSitePlus, through Pathway Commons

C1orf198 has its phosphorylation controlled by CDK2 [PMID 18220336, 18847512, 19276368, 19690332, 21712546, 22115753 and 5 more].